Automatic matches of the figure's words to Homo sapiens gene names (unchecked): PDC, NOD1, NLRP1

Caption: Main components of innate immune system in epidermis and their role in atopic dermatitis (AD). Defects in Toll-like receptor 2 contribute to increased colonization and infection by S. aureus. Decreased AD expression of AMP (catelicidin-LL37 and β-defensin) also favors skin infections. Reduced plasmacytoid dendritic cells in skin injured areas by AD, facilitating certain viral skin infections. Reduced NK cells in AD. S. epidermidis increase the expression of human β-defensin by human keratinocytes through TLR2 signaling pathway. IDEC are increased in AD skin lesion. NOD1 changes are associated with elevated IgE levels in AD individuals. Changes in expression of NLRP1 gene were associated to AD severity Staphylococcus aureus (S. aureus), Staphylococcus epidermidis (S. epidermidis), other bacteria, staphylococcal enterotox in, virus, Toll-like receptors (TLR), nucleotide-binding oligomerization domain-containing protein (NOD) NOD-like receptor protein (NLRP) β-defensina 1, HBD-2,3 e LL37, inflammatory dendritic epidermal cells (IDEC), plasmacytoid DC (pDC).
Paper: Skin barrier in atopic dermatitis: beyond filaggrin. Mariana Colombini Zaniboni, et al. An Bras Dermatol. 2016 Jul-Aug;91(4):472-478. PMC4999106, F2
Pathway figure: Main components of innate immune system in epidermis and their role in atopic dermatitis (AD)
